Organism: Homo sapiens
Source: CPAD, pathway category

Members (160):
1. AGER, APC, AQP3, ARRB1, AURKA, AXIN1, BCAT1, BMP2, C1GALT1, CASC2, CAV1, CBX7, CCNY, CD151, CDK14, CDK8, CEMIP, CISD2, COPS5, CTCFL, CUL4B, CXCL12, CXCR4, DDAH1, DDT, DDX5, DIXDC1, DKK1, DKK3, DKK4, EFEMP1, EFEMP2, EIF3D, EMILIN2, EPB41L1, EPHA2, EZH2, FASN, FBP1, FBXL20, FERMT2, FILIP1L, FOXH1, FOXO1, FOXP3, FRAT1, FZD1, FZD10, FZD6, FZD7
2. GDF2, GOLPH3, GPNMB, GSK3B, HEPACAM, HMGA1, HMGA2, HMGB3, HNF4A, HOXA13, HOXB5, IGFBP2, IQGAP1, ITCH, ITGBL1, KLK4, KPNB1, KRAS, LGALS3, LGR5, LHX6, LINC00052, LMO2, MACC1, MAPRE1, MED19, MEF2D, MSI2, MT1H, MTA3, MTDH, MYB, NDN, NES, NGF, NGFR, NHERF1, NLRC5, NMU, NOP14, NOTCH3, NRBP1, NRIP2, NTS, PCDH10, PCDH20, PCGF2, PHF21B, PHLDA2, PIN1
3. PKM, PLK1, PORCN, POU5F1, PPARG, PRC1, PRDM1, PRKCD, PRRX1, PTTG1, PYGO2, RAB14, RARG, RASSF1, RASSF4, RNF146, RNF43, RRM2B, RSPO2, SALL4, SET, SFRP1, SFRP2, SFRP5, SMARCA5, SNAI2, SOST, SOX1, SOX14, SOX17, SOX2, SOX9, SRXN1, ST6GAL1, SUZ12, TFPI, TGFB1, TMEM8B, TNFAIP8L2, TRABD2B, TRAF4, TRIM24, TRIM29, UBE2C, UBE3C, UCHL1, UNC119, UPK1B, USP39, VEGFA
4. VGLL4, VWCE, WIF1, WNT10A, WNT10B, WNT2, WNT7A, XRCC6, YBX1, YEATS4

Category: Wnt signaling pathway